One subsystem of iLB1027_lipid, a genome-scale metabolic model of Phaeodactylum tricornutum CCAP 1055/1: 2 reactions and 3 genes.

- H2O + 2 NAD+ + UDPglucose -> 3 H+ + 2 NADH + UDP-D-glucuronate in the cytosol. UDPglucose 6-dehydrogenase (EC 1.1.1.22), encoded by PHATRDRAFT_18745.
- D-Glucose 6-phosphate + H2O + UDPglucose -> H+ + Phosphate + Trehalose + UDP in the cytosol. Trehalose-6-phosphate synthase/phosphatase, encoded by PHATRDRAFT_20504 or PHATRDRAFT_15140.

Genes: PHATRDRAFT_18745, PHATRDRAFT_20504, PHATRDRAFT_15140

Subsystem: Starch and sucrose metabolism